A KEGG ortholog group

[Reactions catalysed]
  Ethylbenzene + H2O + Acceptor <=> (S)-1-Phenylethanol + Reduced acceptor (R05745)

[Pathways]
  Ethylbenzene degradation (map00642)
  Metabolic pathways (map01100)
  Microbial metabolism in diverse environments (map01120)
  Degradation of aromatic compounds (map01220)

[Functional classification]
  KEGG Orthology (KO) > Brite Hierarchies > Protein families: signaling and cellular processes > Transporters
  Transporters > Other transporters > Transmembrane electron carriers

The ortholog described above: ethylbenzene hydroxylase subunit beta
KEGG ortholog K17048
Symbol: ebdB

[Cross-references]
  GO: 0018693
  TC: 5.A.3.9

[References]
  Johnson HA et al. Isolation and characterization of anaerobic ethylbenzene dehydrogenase, a novel Mo-Fe-S enzyme. J Bacteriol 183:4536-42 (2001) doi:10.1128/JB.183.15.4536-4542.2001
